Relations of Homo sapiens 1D-myo-inositol 1,4,5,6-tetrakisphosphate(8-) in Recon X, through Pathway Commons
These relations were computed from reaction records, so a cited paper may support only one of the underlying steps.

1D-myo-inositol 1,4,5,6-tetrakisphosphate(8-) is produced from 1D-myo-inositol 1,4,5-trisphosphate(6-) [PMID 2906139, 12027805, 12223481].
1D-myo-inositol 1,4,5,6-tetrakisphosphate(8-) is used to produce myo-inositol 1,3,4,5,6-pentakisphosphate(10-) [PMID 2906139, 12027805, 12223481].